Verruculogen
KEGG compound C20045
Also called: TR 1; TR 1 toxin

[Properties]
* Formula: C27H33N3O7
* Exact mass: 511.2319
* Mol weight: 511.57

[Reactions]
* Dimethylallyl diphosphate + Verruculogen <=> Diphosphate + Fumitremorgin A (R10341, EC 2.5.1.107)
* Fumitremorgin B + 2-Oxoglutarate + 2 Oxygen + Reduced acceptor <=> Verruculogen + Succinate + CO2 + H2O + Acceptor (R10445, EC 1.14.11.38)

[Pathways]
* Staurosporine biosynthesis (map00404)
* Metabolic pathways (map01100)
* Biosynthesis of secondary metabolites (map01110)

[Modules]
* Fumitremorgin alkaloid biosynthesis, tryptophan + proline => fumitremorgin C/A (M00786)

[Classification]
* Natural toxins > Fungal toxins > Mycotoxins > Others

[Cross-references]
* CAS: 12771-72-1
* PubChem: 135626511
* KNApSAcK: C00011299
* PDB-CCD: 8H5[PDBj]
